Crp regulon
Erwinia amylovora ATCC 49946, RegPrecise 3

Biological process: Carbon catabolism
Effector: Cyclic 3',5'-AMP
Regulator family: CRP
Regulator locus tag: EAM_3225
Regulog: Crp - Enterobacteriales
Regulator type: Transcription factor
Regulation mode: activator (repressor)
Size: 140 genes in 73 operons
Method: comparative genomics reconstruction; positions are relative to the first gene's start codon

Regulated operons:
- fadL. Site: TTTTGTTAAGCAGATCTCTTTT at -194 (score 3.9). Genes: fadL (EAM_2348): Long-chain fatty acid transport protein.
- pdhR-aceE-aceF. Site: TAAAGCGATCGGATTTAACAAT at -198 (score 3.3). Genes: pdhR (EAM_0746): Transcriptional repressor for pyruvate dehydrogenase complex; aceE (EAM_0747): Pyruvate dehydrogenase E1 component (EC 1.2.4.1); aceF (EAM_0748): Dihydrolipoamide acetyltransferase component of pyruvate dehydrogenase complex (EC 2.3.1.12).
- aaeR. Site: AAATGTGATCTAAATCACTTTT at -37 (score 5.3). Genes: aaeR (EAM_3128): LysR-family transcriptional regulator.
- acs-yjcH-actP. Site: CTGCGTGATCTGCCGCGCAAAA at -98 (score 3.9). Genes: acs (EAM_0327): acetyl-coenzyme A synthetase; yjcH (EAM_0326): membrane protein; actP (EAM_0325): acetate permease.
- araB-araA. Site: ACATATGAAGGCCATCACATAA at -131 (score 4.1). Genes: araB (EAM_1697): L-ribulokinase; araA (EAM_1696): L-arabinose isomerase.
- araF-araG-araH. Site: TTATGTGATGGCCTTCATATGT at -251 (score 4.3). Genes: araF (EAM_1698): L-arabinose-binding periplasmic protein; araG (EAM_1699): L-arabinose transporter ATP-binding protein; araH (EAM_1700): L-arabinose transporter permease protein.
- argE. Site: TATTGTATTTTTATTCACTATT at -66 (score 3.8). Genes: argE (EAM_0137): acetylornithine deacetylase.
- argR. Site: ATTTGCAATTTGCATAAAAATT at -91 (score 3.8). Genes: argR (EAM_3122): arginine repressor.
- aspA-dcuA. Site: CAATGTGACCTGGAACAGATAT at -228 (score 4.2). Genes: aspA (EAM_0416): aspartate ammonia-lyase; dcuA (EAM_0415): anaerobic C-4-dicarboxylate symporter.
- astC-astA-astD-astB-astE. Site: ATTTTTAACCTTCATCACACTT at -69 (score 4.3). Genes: astC (EAM_1606): bifunctional succinylornithine transaminase/acetylornithine transaminase; astA (EAM_1607): arginine succinyltransferase; astD (EAM_1608): succinylglutamic semialdehyde dehydrogenase; astB (EAM_1609): succinylarginine dihydrolase; astE (EAM_1610): succinylglutamate desuccinylase.
- atpI-atpB-atpE-atpF-atpH-atpA-atpG-atpD-atpC. Site: ATTTGTGATCGTGGACACGCTT at -264 (score 4.4). Genes: atpI (EAM_3481): ATP synthase subunit I; atpB (EAM_3480): ATP synthase subunit A; atpE (EAM_3479): ATP synthase subunit C; atpF (EAM_3478): ATP synthase subunit B; atpH (EAM_3477): ATP synthase subunit D; atpA (EAM_3476): ATP synthase subunit A; atpG (EAM_3475): ATP synthase subunit C; atpD (EAM_3474): ATP synthase subunit B; atpC (EAM_3473): ATP synthase epsilon subunit.
- yedJ. Sites: TGATGTAATGAGCAACAAATAA at -129 (score 3.8); AAGTTTGATGTGGCTAAAATTA at -101 (score 4.4). Genes: yedJ (EAM_2082): hypothetical protein.
- cdd. Sites: ACTTGCGATAAGTCTCTCATTT at -124 (score 3.9); TTTGGTGATGCATTTCATTTAT at -104 (score 4.1); TAGAGCGATTTAGATCACATAT at -74 (score 4.7). Genes: cdd (EAM_2202): cytidine deaminase.
- clpS-clpA. Sites: AAATTTGAAGCAGTTAACGCTA at -161 (score 4); TTTTGTGATAGAGGTCGCTATT at -132 (score 4.5). Genes: clpS (EAM_1320): ATP-dependent Clp protease adaptor protein; clpA (EAM_1321): ATP-dependent CLP protease ATP-binding subunit.
- coaE-yacF-yacG. Site: TCGTGTGATCTGCGCCACATTA at -75 (score 4.4). Genes: coaE (EAM_0727): dephospho-CoA kinase; yacF (EAM_0726): hypothetical protein; yacG (EAM_0725): zinc-binding protein.
- cspE. Site: AAAAACGATATTTATCACTTTT at -113 (score 3.6). Genes: cspE (EAM_1116): cold shock protein E.
- cyoA-cyoB-cyoC-cyoD-cyoE. Site: AGTTGTGACAGCGTTTGCAAAA at -134 (score 4). Genes: cyoA (EAM_0985): cytochrome o ubiquinol oxidase subunit II; cyoB (EAM_0984): cytochrome o ubiquinol oxidase subunit I; cyoC (EAM_0983): cytochrome o ubiquinol oxidase subunit III; cyoD (EAM_0982): cytochrome o ubiquinol oxidase subunit IV; cyoE (EAM_0981): protoheme IX farnesyltransferase.
- cysQ. Site: AAATGTGACACAGCACGAATAA at -158 (score 4.2). Genes: cysQ (EAM_0455): PAPS (adenosine 3'-phosphate 5'-phosphosulfate) 3'(2'),5'-bisphosphate nucleotidase.
- dctA. Site: TGAAGTGATTCAGCTCATAAAA at -134 (score 4.4). Genes: dctA (EAM_3380): C4-dicarboxylate transport protein.
- deaD. Site: TAATTTGAGCCGGTTCACACTT at -99 (score 4.8). Genes: deaD (EAM_3065): ATP-independent RNA helicase.
- deoC-deoA-deoB-deoD. Site: TGATGTGATAATTCTAACATTA at -233 (score 4.6). Genes: deoC (EAM_0615): 2-deoxyribose-5-phosphate aldolase; deoA (EAM_0616): thymidine phosphorylase; deoB (EAM_0617): phosphopentomutase; deoD (EAM_0618): purine nucleoside phosphorylase.
- csiE. Site: TTTTGTGACCTGCCTTAAAAGC at -103 (score 3.4). Genes: csiE (EAM_2496): Stationary phase inducible protein CsiE.
- dusB-fis. Site: TATTGTTAACTTGCTCACAAGA at -219 (score 4). Genes: dusB (EAM_3146): tRNA-dihydrouridine synthase B; fis (EAM_3147): DNA-binding protein Fis.
- epd-pgk. Site: TTTTGTGACGCAGATCGAAAGT at -208 (score 4.1). Genes: epd (EAM_2813): D-erythrose 4-phosphate dehydrogenase; pgk (EAM_2812): phosphoglycerate kinase.
- fadB. Sites: AATTGTTATCATCTTATCACAG at -164 (score 3.6); AGTTGTGAACCTGCCCGCAAAT at -116 (score 4). Genes: fadB (EAM_0213): 4-enzyme protein: 3-hydroxyacyl-CoA dehydrogenase; 3-hydroxybutyryl-CoA epimerase; delta(3)-cis-delta(2)-trans-enoyl-CoA isomerase; enoyl-CoA hydratase.
- fadD-rnd. Site: TTTAGTGATGCGCTTCGCAACC at -130 (score 3.9). Genes: fadD (EAM_1956): long-chain-fatty-acid--CoA ligase; rnd (EAM_1955): ribonuclease D.
- fadH. Site: AACCGTGACTGAGATCGCTAAA at -169 (score 3.8). Genes: fadH (EAM_0507): 2,4-dienoyl-CoA reductase [NADPH] (2,4-dienoyl coenzyme A reductase).
- fruB-fruK-fruA. Site: AAATGTGCTGGCTGTCAAAAAT at -179 (score 4.4). Genes: fruB (EAM_2223): PTS system, fructose-specific IIA/FPr component; fruK (EAM_2222): 1-phosphofructokinase; fruA (EAM_2221): PTS system, fructose-specific IIBC component.
- fxsA. Site: ATATCTGTTCCAGGTCACATTG at -161 (score 3.9). Genes: fxsA (EAM_0417): suppressor of F plamsid exlusion of phage T7.
- galP. Site: TCATGTGATCTGTCGCACAGTC at -152 (score 4.1). Genes: galP (EAM_2827): sugar transporter.
- gapA-yeaD. Site: AATTGTGATGCAGATCACCATT at -215 (score 5.4). Genes: gapA (EAM_1931): glyceraldehyde-3-phosphate dehydrogenase; yeaD (EAM_1932): Aldose 1-epimerase.
- glpD. Site: AGACGTTATCGGCATCACGCAT at -124 (score 4). Genes: glpD (EAM_3265): glycerol-3-phosphate dehydrogenase.
- glpE-glpG-glpR2. Site: ATGCGTGATGCCGATAACGTCT at -134 (score 3.9). Genes: glpE (EAM_3264): thiosulfate sulfurtransferase; glpG (EAM_3263): predicted intramembrane serine protease; glpR2 (EAM_3262): DNA-binding transcriptional repressor.
- glpF-glpK. Site: TTTCATGACGCGGTACACATTT at -146 (score 4.1). Genes: glpF (EAM_0119): facilitator for glycerol uptake; glpK (EAM_0118): glycerol kinase.
- glpT. Sites: AAACGCGATGCGGTTAACGATG at -240 (score 3.7); ATTTGTGCCTCTCTTCACGGTC at -147 (score 3.7). Genes: glpT (EAM_0195): glycerol-3-phosphate transporter.
- gntK-gntU. Site: TTTTTTGACAGTCTTCACACTT at -129 (score 4.6). Genes: gntK (EAM_3275): gluconate kinase 1; gntU (EAM_3274): Low-affinity gluconate transporter (Gluconate permease).
- hutH-hutU. Site: TTTTGTGACAAAGCTGGCACAA at -121 (score 3.8). Genes: hutH (EAM_1254): histidine ammonia-lyase; hutU (EAM_1253): urocanate hydratase.
- lacZ. Site: TGTTGCGATAGCCATCACATCC at -94 (score 3.8). Genes: lacZ (EAM_0926): beta-D-galactosidase.
- lpp. Site: TTGTGTAATACTTGTAACGCTA at -56 (score 3.6). Genes: lpp (EAM_1656): major outer membrane lipoprotein.
- malP-malQ. Site: TAAGGTGTTTGTGCTCACCTTT at -54 (score 3.9). Genes: malP (EAM_3261): maltodextrin phosphorylase; malQ (EAM_3260): 4-alpha-glucanotransferase.
- nagB-nagA-nagC-nagD. Site: ATATGTGATTAAAGTCACCTTA at -195 (score 4.9). Genes: nagB (EAM_1147): Glucosamine-6-phosphate deaminase (EC 3.5.99.6); nagA (EAM_1146): N-acetylglucosamine-6-phosphate deacetylase (EC 3.5.1.25); nagC (EAM_1145): N-acetylglucosamine-6P-responsive transcriptional repressor NagC, ROK family; nagD (EAM_1144): Phosphatase NagD predicted to act in N-acetylglucosamine utilization subsystem.
- nagE. Site: TAAGGTGACTTTAATCACATAT at -161 (score 4.8). Genes: nagE (EAM_1148): PTS system, N-acetylglucosamine-specific IIA component (EC 2.7.1.69) / PTS system, N-acetylglucosamine-specific IIB component (EC 2.7.1.69) / PTS system, N-acetylglucosamine-specific IIC component (EC 2.7.1.69).
- ndh. Site: TAAGGTTATTTTATTAACCTTT at -55 (score 3.7). Genes: ndh (EAM_1473): NADH dehydrogenase (EC 1.6.99.3).
- ppiA. Site: TAACGTGATCTAAATCACTTTT at -153 (score 5). Genes: ppiA (EAM_3229): Peptidyl-prolyl cis-trans isomerase ppiA precursor (EC 5.2.1.8).
- ptsG. Site: AAACGTGATAGCCATCAAACAA at -162 (score 4.6). Genes: ptsG (EAM_1466): PTS system, glucose-specific IIB component (EC 2.7.1.69) / PTS system, glucose-specific IIC component (EC 2.7.1.69).
- sdaC. Sites: ATTTGTTAAAAATCGCAAAAAA at -300 (score 3.6); AAATGTGATTCCGATCACCGGC at -180 (score 3.9). Genes: sdaC (EAM_1294): Serine transporter.
- sdhC-sdhD-sdhA-sdhB. Sites: AAGTGTGATTTTTGTCACTGTT at -249 (score 4.4); TAATGAGATTGTGATCCACTTA at -190 (score 3.6). Genes: sdhC (EAM_1168): Succinate dehydrogenase cytochrome b-556 subunit; sdhD (EAM_1169): Succinate dehydrogenase hydrophobic membrane anchor protein; sdhA (EAM_1170): Succinate dehydrogenase flavoprotein subunit (EC 1.3.99.1); sdhB (EAM_1171): Succinate dehydrogenase iron-sulfur protein (EC 1.3.99.1).
- araT-abfA. Site: AATTGTTATCTGCTTCACATTA at -128 (score 5.3). Genes: araT (EAM_0744): putative permease of the Na+:galactoside symporter family; abfA (EAM_0743): Alpha-L-arabinofuranosidase II precursor (EC 3.2.1.55).
- CKO_03591-CKO_03590-CKO_03589-CKO_03588-CKO_03587-CKO_03586-CKO_03585-CKO_03584. Site: TGATGTGAGTTGTCTCGCTTTG at -156 (score 3.8). Genes: CKO_03591 (EAM_0469): hypothetical protein; CKO_03590 (EAM_0470): putative cytoplasmic protein; CKO_03589 (EAM_0471): putative cytoplasmic protein; CKO_03588 (EAM_0472): putative inner membrane protein; CKO_03587 (EAM_0473): putative inner membrane protein; CKO_03586 (EAM_0474): dihydroorotase; CKO_03585 (EAM_0475): hypothetical protein; CKO_03584 (EAM_0476): hypothetical protein.
- tsx. Site: ATTTGTGATAAAAATCACACTT at -218 (score 5.3). Genes: tsx (EAM_2589): Nucleoside-specific channel-forming protein Tsx precursor.
- udp. Sites: AATTGCGACTTGTATCACCTTT at -143 (score 4.6); ATTAAGGATGTTCATCACATAA at -90 (score 4). Genes: udp (EAM_0200): Uridine phosphorylase (EC 2.4.2.3).
- ybhK. Site: TATTTTGATATATAGCGAATTT at -92 (score 4.3). Genes: ybhK (EAM_1217): hypothetical protein.
- ychE. Site: AAAGATGATGCAGATCATCAAT at -158 (score 3.8). Genes: ychE (EAM_1899): putative channel protein.
- ychH. Site: AAATGTGATCGCTGACTCATCA at -97 (score 3.9). Genes: ychH (EAM_1581): membrane protein.
- ydhD. Site: AAATGTTATTTTGTTATCATCT at -145 (score 3.9). Genes: ydhD (EAM_1665): hypothetical protein.
- msrB-b1777. Site: AATGGTGATCTGCATCACAATT at -137 (score 5.2). Genes: msrB (EAM_1930): methionine sulfoxide reductase B; b1777 (EAM_1929): conserved hypothetical protein.
- yejG. Site: AAATGAGCATTACTTCTCAAAA at -177 (score 3.6). Genes: yejG (EAM_2233): hypothetical protein.
- yfbV. Site: TTGTGTGTTTTTTTTAAAATTT at -44 (score 4). Genes: yfbV (EAM_2300): putative cytoplasmic protein.
- yfeR. Site: TTAATTTATTGAATTCATATAT at -33 (score 3.7). Genes: yfeR (EAM_2384): transcriptional regulator, LysR family.
- raiA. Site: AAATGTGATTTCAATCACGATT at -83 (score 5.2). Genes: raiA (EAM_2617): stationary phase translation inhibitor and ribosome stability factor.
- ygbI. Site: ATTAGTGATAAACTTCACATCA at -238 (score 4.5). Genes: ygbI (EAM_1104): Hypothetical transcriptional regulator ygbI.
- ygbJ-ygbK. Site: TGATGTGAAGTTTATCACTAAT at -90 (score 4.4). Genes: ygbJ (EAM_1106): D-beta-hydroxybutyrate dehydrogenase (EC 1.1.1.30); ygbK (EAM_1107): hypothetical protein.
- mtgA. Site: GATTTTTACGCAGATCGCAATT at -38 (score 3.6). Genes: mtgA (EAM_3109): monofunctional biosynthetic peptidoglycan transglycosylase.
- yhjE. Site: AAATATGCCGTATTGAACATTA at -134 (score 3.6). Genes: yhjE (EAM_3376): Inner membrane metabolite transport protein YhjE.
- mlc. Site: TTATGTGCTGTAAATCACATTC at -143 (score 4.9). Genes: mlc (EAM_1710): ROK family transcriptional regulatory protein.
- rpoS. Site: TAATTTGATTATCATCAAGCAT at -258 (score 4.1). Genes: rpoS (EAM_2679): RNA polymerase sigma factor RpoS.
- guaB-guaA. Site: ACATGTGATGAAGATCAAACTT at -174 (score 4.6). Genes: guaB (EAM_2465): inosine-5'-monophosphate dehydrogenase; guaA (EAM_2464): bifunctional GMP synthase/glutamine amidotransferase protein.
- adhE. Site: ATTGATGATCTGCATCATCTTT at -223 (score 3.9). Genes: adhE (EAM_1900): Alcohol dehydrogenase (EC 1.1.1.1); Acetaldehyde dehydrogenase (EC 1.2.1.10).
- galS. Site: GGCTGTGAGGTTTCTCACGTAG at -110 (score 3.4). Genes: galS (EAM_2208): Mgl repressor and galactose ultrainduction factor GalS, HTH-type transcriptional regulator.
- hupB. Site: AATAGCGATTTAAGGCAAACTC at -213 (score 3.2). Genes: hupB (EAM_0995): HU, DNA-binding transcriptional regulator, beta subunit.
- argB-argG-argH. Site: AATAGTGAATAAAAATACAATA at -121 (score 3.5). Genes: argB (EAM_0138): Acetylglutamate kinase (EC 2.7.2.8); argG (EAM_0139): Argininosuccinate synthase (EC 6.3.4.5); argH (EAM_0140): Argininosuccinate lyase (EC 4.3.2.1).
- ugpB-ugpA-ugpE-ugpC-ugpQ. Site: GTGTGTGATGCCGTTAACACAG at -171 (score 3.9). Genes: ugpB (EAM_3285): Glycerol-3-phosphate ABC transporter, periplasmic glycerol-3-phosphate-binding protein (TC 3.A.1.1.3); ugpA (EAM_3284): SN-glycerol-3-phosphate transport system permease protein UgpA (TC 3.A.1.1.3); ugpE (EAM_3283): SN-glycerol-3-phosphate transport system permease protein UgpE (TC 3.A.1.1.3); ugpC (EAM_3282): SN-glycerol-3-phosphate transport ATP-binding protein UgpC (TC 3.A.1.1.3); ugpQ (EAM_3281): Glycerophosphoryl diester phosphodiesterase (EC 3.1.4.46).
- mtlA-mtlD-mtlR. Sites: CATTGCGAATATCTTTACACTT at -229 (score 3.3); CTTCGTGACTCATGTCACTAAA at -210 (score 3.9); TTAAGTGACCCGCATCACACTT at -166 (score 4.8); CGTTTTGATCGTGATCCCTCAA at -95 (score 3.2); ACATGAGATTTGCATCATTAAT at -34 (score 3.5). Genes: mtlA (EAM_3416): PTS system, mannitol-specific IIC component (EC 2.7.1.69) / PTS system, mannitol-specific IIB component (EC 2.7.1.69) / PTS system, mannitol-specific IIA component (EC 2.7.1.69); mtlD (EAM_3417): Mannitol-1-phosphate 5-dehydrogenase (EC 1.1.1.17); mtlR (EAM_3418): Mannitol operon repressor.
